Reaction: H2O + 2-Aminobenzoyl-KLRQSKQ-N-(2,4-dinitrophenyl)ethylenediamine <-> QSKQ-N-(2,4-dinitrophenyl)ethylenediamine + 2-Aminobenzoyl-KLR (SABIO-RK)

Homo sapiens: Serine endopeptidases (EC 3.4.21), KLK6 (Q92876). Source: Substrate specificity of human kallikrein 6: salt and glycosaminoglycan activation effects (PMID 16321973).
  H2O + 2-Aminobenzoyl-KLRQSKQ-N-(2,4-dinitrophenyl)ethylenediamine => QSKQ-N-(2,4-dinitrophenyl)ethylenediamine + 2-Aminobenzoyl-KLR; recombinant; pH 7.5, 37 °C; concentration(unknown compound) 7.5e-09 to 1.5e-08 M, kcat 4.6 s^-1, kcat/Km(2-Aminobenzoyl-KLRQSKQ-N-(2,4-dinitrophenyl)ethylenediamine) 1.84e+06 M^-1 s^-1, concentration(2-Aminobenzoyl-KLRQSKQ-N-(2,4-dinitrophenyl)ethylenediamine) 1e-07 to 1e-05 M, Km(2-Aminobenzoyl-KLRQSKQ-N-(2,4-dinitrophenyl)ethylenediamine) 2.5e-06 M
  2-Aminobenzoyl-KLRQSKQ-N-(2,4-dinitrophenyl)ethylenediamine + H2O => 2-Aminobenzoyl-KLR + QSKQ-N-(2,4-dinitrophenyl)ethylenediamine; recombinant; pH 9, 37 °C; concentration(2-Aminobenzoyl-KLRQSKQ-N-(2,4-dinitrophenyl)ethylenediamine) 1e-07 to 1e-05 M, concentration(unknown compound) 7.5e-09 to 1.5e-08 M, kcat/Km(2-Aminobenzoyl-KLRQSKQ-N-(2,4-dinitrophenyl)ethylenediamine) 1.05e+05 M^-1 s^-1, kcat 0.2 s^-1, Km(2-Aminobenzoyl-KLRQSKQ-N-(2,4-dinitrophenyl)ethylenediamine) 1.9e-06 M